Intracellular auxin transport
Organism: Arabidopsis thaliana. WikiPathways WP3628.
Classified as: signaling pathway

In addition to the PIN family proteins that are mainly involved in the intercellular Autin transport via the Auxin Polar Transport pathway (WP2941) mediated by PIN proteins located on the plasmamembrane, the Arabidopsis PIN family members PIN5, PIN6 and PIN8 are located on the endoplasmic reticulum membrane/envelope. PIN6 is also likely co-located with the nuclear membrane. According to Sawchuk MG et al. (2013) PIN5, PIN6 and PIN8 play roles in leaf vein patterning.  PIN5 and PIN8 play an antagonistic role in regulating the intercellular auxin transport as well as in gametophyte (pollen) and sporophyte development.

Not much is known about the direction of auxin flow mediated by the PILS. However,  they help in increasing the free auxin amount in the cytoplasm.

Steps of the pathway:
- PIN5 [endoplasmic reticulum] leads to IAA [endoplasmic reticulum]
- IAA [endoplasmic reticulum] leads to PIN8 [endoplasmic reticulum] (inhibited by PIN5 [endoplasmic reticulum])
- IAA [endoplasmic reticulum] leads to PIN6 [endoplasmic reticulum]
- PIN8 [endoplasmic reticulum] leads to IAA
- IAA leads to PIN5 [endoplasmic reticulum]
- PIN6 [endoplasmic reticulum] leads to IAA [nucleus]
- PIN6 [endoplasmic reticulum] leads to IAA

Also drawn, without a connecting line: PIN-LIKES (PILS3 (AT1G76520), PILS6 (AT5G01990), PILS2 (AT1G71090), PILS5 (AT2G17500), PILS4 (AT1G76530), PILS7 (AT5G65980), PILS1 (AT1G20925))

Gene products (10): PIN5, AT1G76520, PIN8, PIN6, AT5G01990, AT1G71090, AT2G17500, AT1G76530, AT5G65980, AT1G20925

Small molecules: IAA (CHEBI:16411)

Diagram labels: Cell; Endoplasmic reticulum; Nucleus; Cytosol
Literature for components:
- PIN5: PMID 19506555
- PIN8: PMID 22760640
- PIN6: PMID 23551385
References:
- Sawchuk MG et al. (2013) Patterning of leaf vein networks by convergent auxin transport pathways. PLoS Genet. PMID 23437008
- Bender RL et al. (2013) PIN6 is required for nectary auxin response and short stamen development. Plant J. PMID 23551385
- Bennett T (2015) PIN proteins and the evolution of plant development. Trends Plant Sci. PMID 26051227
- Barbez E et al. (2012) A novel putative auxin carrier family regulates intracellular auxin homeostasis in plants. Nature. PMID 22504182
- Ding Z et al. (2012) ER-localized auxin transporter PIN8 regulates auxin homeostasis and male gametophyte development in Arabidopsis. Nat Commun. PMID 22760640
- Mravec J et al. (2009) Subcellular homeostasis of phytohormone auxin is mediated by the ER-localized PIN5 transporter. Nature. PMID 19506555